# D;F;Mis;N;T
Organism: Homo sapiens
Source: CancerGeneCensus, mutation type

Members (3):
- BIRC3, IKZF3, TP53